enabled by clrn2 Drer
Organism: Danio rerio
Type: Gene Ontology causal activity model
Gene products: clrn2

Activities:
1. activity of clrn2 [PMID 33496845]
   is causally upstream of or within auditory receptor cell morphogenesis [PMID 33496845]